Schematic presentation of the phenylpropanoid pathway and flavonoid biosynthetic pathway leading to anthocyanins in elephant grass
The elephant grass (Cenchrus purpureus) genome provides insights into anthocyanidin accumulation and fast growth. Qi Yan, et al. Mol Ecol Resour. 2021 Feb;21(2):526-542. PMC7821259, F5

A schematic presentation of the phenylpropanoid pathway and flavonoid biosynthetic pathway leading to anthocyanins in elephant grass. (a) Diagram depicting the main genes and metabolic pathway involved in anthocyanin accumulation. Expanded genes are shown in red, and both expanded and positively selected in blue. Enzyme abbreviations: PAL, phenylalanine ammonia‐lyase; C4H, cinnamate 4‐hydroxylase, 4Cl, 4‐coumarate CoA ligase; CHS, chalcone synthase; CHI, chalcone isomerase; F3H, flavanone 3‐hydroxylase; F3′H, flavonoid 3′‐hydroxylase; F3′5′H, flavonoid 3′5′‐hydroxylase; DFR, dihydroflavonol 4‐reductase; ANR, anthocyanidin reductase; ANS, anthocyanidin synthase; 3GT, anthocyanidin 3‐O‐glucosyltransferase; OMT, O‐methyl transferase. (b) Gene copy number of key genes involved in anthocyanin accumulation in elephant grass (Cp), Cenchrus americanus (Ca), Setaria italica (Si), Oryza sativa (Os) and Arabidopsis thaliana (At). Gene copy numbers that are at least two‐fold higher in elephant grass than in other species are labelled in red. (c) Heatmap showing the expression level of candidate genes involved in anthocyanin accumulation in different tissues of elephant grass
